oleate beta-oxidation (reductase-dependent, yeast) (MetaCyc pathway; reactions matched in BKMS-react)

1. 3-trans-tetradecenoyl-CoA = 2-trans-tetradecenoyl-CoA
   enzyme: DELTA3-DELTA2-enoyl-CoA isomerase (EC 5.3.3.8) [Homo sapiens ECHS1, EHHADH, ECI1, ECI2; Mus musculus Echs1, Ehhadh, Eci1, Eci2, Eci3; Saccharomyces cerevisiae S288C ECI1; Escherichia coli K-12 fadB; Arabidopsis thaliana AIM1, ECI1, ECI2, ECI3, MFP2]
   note: natural substrates
   ids: MetaCyc RXN-14716; SABIO-RK 9699; BRENDA BS368691
2. (3E,5Z)-tetradeca-3,5-dienoyl-CoA = (2E,4E)-tetradeca-2,4-dienoyl-CoA
   enzyme: DELTA3,5-DELTA2,4-dienoyl-CoA isomerase (EC 5.3.3.21) [Homo sapiens ECH1; Mus musculus Ech1; Saccharomyces cerevisiae S288C DCI1; Arabidopsis thaliana DCI1]
   note: natural substrates
   ids: MetaCyc RXN-14714
3. (3E)-tetradec-3-enoyl-CoA + NADP+ = (2E,4E)-tetradeca-2,4-dienoyl-CoA + NADPH + H+
   enzyme: 2,4-dienoyl-CoA reductase [(3E)-enoyl-CoA-producing] (EC 1.3.1.124) [Homo sapiens DECR2, DECR1; Mus musculus Decr2, Decr1; Saccharomyces cerevisiae S288C SPS19; Arabidopsis thaliana At3g12800]
   note: natural substrates
   ids: MetaCyc RXN-14715
Gene names in square brackets are Swiss-Prot proteins with that EC number.